phosphoribosyl-ATP pyrophosphohydrolase
KEGG reaction R04035

Equation
1-(5-Phospho-D-ribosyl)-ATP + H2O <=> Phosphoribosyl-AMP + Diphosphate

Compounds
* H2O (C00001, H2O)
* Diphosphate (C00013, H4P2O7)
* 1-(5-Phospho-D-ribosyl)-ATP (C02739, C15H25N5O20P4)
* Phosphoribosyl-AMP (C02741, C15H23N5O14P2)

Substrate-product pairs
* 1-(5-Phospho-D-ribosyl)-ATP / Phosphoribosyl-AMP (RC00002)

Pathways
* Histidine metabolism (map00340)
* Metabolic pathways (map01100)
* Biosynthesis of secondary metabolites (map01110)
* Biosynthesis of amino acids (map01230)

Modules
* Histidine biosynthesis, PRPP => histidine (M00026)

Enzymes
* phosphoribosyl-ATP diphosphatase (EC 3.6.1.31)

Orthologs
* phosphoribosyl-ATP pyrophosphohydrolase (hisE, K01523)
* phosphoribosyl-AMP cyclohydrolase / phosphoribosyl-ATP pyrophosphohydrolase (hisIE, K11755): Arabidopsis AT-IE; E. coli hisI
* phosphoribosyl-ATP pyrophosphohydrolase / phosphoribosyl-AMP cyclohydrolase / histidinol dehydrogenase (HIS4, K14152): budding yeast HIS4

Cross-references
* RHEA: 22831
